Category: DNA2/NAM7 helicase
Organism: Homo sapiens
Source: UniProt family, family

Members (8):
DNA2, HELZ, HELZ2, IGHMBP2, MOV10, MOV10L1, SETX, UPF1